Pindolol
Columbidae, Comparative Toxicogenomics Database, MeSH D010869

Interactions in context:
- Pindolol inhibits the reaction [flesinoxan binds to and results in increased activity of HTR1A protein] (PMID 9163561)
